RHEA:79311: Fe(III)-[cytochrome c](out) = Fe(III)-[cytochrome c](in)

Left side:
- Fe(III)-[cytochrome c] (outside): GENERIC:14399; reactive part Fe(3+) (CHEBI:29034)
Right side:
- Fe(III)-[cytochrome c] (inside): GENERIC:14399; reactive part Fe(3+) (CHEBI:29034)
Reaction SMILES (left to right): [Fe+3]>>[Fe+3]
Status: approved, transport across a membrane, chemically balanced.

Enzymes curated in Swiss-Prot (7 proteins, 7 organisms):
- Homo sapiens (Human): VDAC1, Non-selective voltage-gated ion channel VDAC1 (P21796; experimental; PMID:20230784)
- Bos taurus (Bovine): VDAC1, Non-selective voltage-gated ion channel VDAC1 (P45879; by similarity)
- Mus musculus (Mouse): Vdac1, Non-selective voltage-gated ion channel VDAC1 (Q60932; by similarity)
- Oryctolagus cuniculus (Rabbit): VDAC1, Non-selective voltage-gated ion channel VDAC1 (Q9TT15; by similarity)
- Ovis aries (Sheep): VDAC1, Non-selective voltage-gated ion channel VDAC1 (A0A6P7EFR0; by similarity)
- Rattus norvegicus (Rat): Vdac1, Non-selective voltage-gated ion channel VDAC1 (Q9Z2L0; by similarity)
- Sus scrofa (Pig): VDAC1, Non-selective voltage-gated ion channel VDAC1 (Q9MZ16; by similarity)

Literature: PMID:10766872, PMID:10365962, PMID:20230784
